# Enoyl-[acyl-carrier protein] reductase [NADPH, B-specific], mitochondrial (ETR1, YBR026C, UniProt P38071); also called Mitochondrial respiratory function protein 1, Trans-2-enoyl-CoA reductase

Organism: Saccharomyces cerevisiae S288C
EC: 1.3.1.104
Location: Mitochondrion matrix
General function: Involved in zinc ion binding
Specific function: Required for respiration and the maintenance of the mitochondrial compartment. May have a role in the mitochondrial synthesis of fatty acids

## Reactions
trans-octadec-2-enoyl-CoA + hydron + NADPH => stearoyl-CoA + NADP
(2E)-eicosenoyl-CoA + hydron + NADPH => Eicosanoyl-CoA + NADP
trans-docos-2-enoyl-CoA + hydron + NADPH => Docosanoyl-CoA + NADP
(2E)-lignocerenoyl-CoA + hydron + NADPH => NADP + Tetracosanoyl-CoA
(2E)-cerotenoyl-CoA + hydron + NADPH => hexacosanoyl-CoA + NADP

## Pathways
Biosynthesis of unsaturated fatty acids (PW002403); Fatty acid elongation in mitochondria (PW002467); Biosynthesis of unsaturated fatty acids (ec01040); Fatty acid elongation in mitochondria (ec00062)

## Metabolites
NADPH; NADP; trans-octadec-2-enoyl-CoA; hexacosanoyl-CoA; stearoyl-CoA; hydron; Tetracosanoyl-CoA; Eicosanoyl-CoA; Docosanoyl-CoA; (2E)-eicosenoyl-CoA; trans-docos-2-enoyl-CoA; (2E)-lignocerenoyl-CoA; (2E)-cerotenoyl-CoA

## Gene Ontology
Function: catalytic activity; binding; ion binding; cation binding; metal ion binding; transition metal ion binding; oxidoreductase activity; zinc ion binding
Process: metabolic process; oxidation reduction

## References
PMID 8195160, PMID 8091864, PMID 7813418, PMID 17322287, PMID 11502169, PMID 11509667, PMID 12614607, PMID 14562106, PMID 14576278, PMID 18407956